PAPOLB (Homo sapiens): relations recorded in Comparative Toxicogenomics Database
Gene-to-gene relations here were derived automatically, often by joining two papers through a shared chemical. They need not mean that one gene acts on the other.

PAPOLB is affected by CGP 52608 [PMID 28238834]; benzo[a]pyrene [PMID 27901495]; bisphenol A [PMID 25181051, 30816183, 31715268, 32528016]; copper(II) sulfate [PMID 19549813]; sunitinib [PMID 31533062].
PAPOLB is in a complex with RORA.